Pathway figure: Simple signaling pathway map of SLC7 transporter protein changes affecting Beta-Cell Function and corresponding islet reactions
Paper: SLC7 transporters at the crossroads of amino acid metabolism and diabetes pathophysiology: insights and therapeutic perspectives. Tingting Xu, et al. Front Nutr. 2025;12(NA). PMC12133496, F2
Automatic matches of the figure's words to Homo sapiens gene names (unchecked): IRS1, TSC1, RHEB

Caption: Simple signaling pathway map of SLC7 transporter protein changes affecting β-Cell Function and corresponding islet reactions. BCAA-activated mTORC1 and the following S6K1 phosphorylated insulin receptor substrate sites serine inhibit IRS-1. Modulating impaired protein kinase B, also known as Akt, activation through negative feedback attenuates insulin responses, such as increasing protein and glycogen synthesis, promoting glycolysis and lipid accumulation, affects cell differentiation and proliferation
